BioModels BIOMD0000000701: Caydasi2012 - Inhibition of Tem1 by the GAP complex in Spindle Position Checkpoint

Organism: Saccharomyces cerevisiae
Publication: PMID 22580890, doi:doi:10.1038/msb.2012.15
Annotated as: GO:0007052, GO:0051726, GO:0031578

This model is from the article:
A dynamical model of the spindle position checkpoint
Ayse Koca Caydasi, Maiko Lohel, Gerd Grünert, Peter Dittrich, Gislene Pereira, Bashar Ibrahim Molecular Systems Biology 2012; 582 doi: 10.1038/msb.2012.15
Abstract:
The orientation of the mitotic spindle with respect to the polarity axis is crucial for the accuracy of asymmetric cell division. In budding yeast, a surveillance mechanism called the spindle position checkpoint (SPOC) prevents exit from mitosis when the mitotic spindle fails to align along the mother-to-daughter polarity axis. SPOC arrest relies upon inhibition of the GTPase Tem1 by the GTPase-activating protein (GAP) complex Bfa1–Bub2. Importantly, reactions signaling mitotic exit take place at yeast centrosomes (named spindle pole bodies, SPBs) and the GAP complex also promotes SPB localization of Tem1. Yet, whether the regulation of Tem1 by Bfa1–Bub2 takes place only at the SPBs remains elusive. Here, we present a quantitative analysis of Bfa1–Bub2 and Tem1 localization at the SPBs. Based on the measured SPB-bound protein levels, we introduce a dynamical model of the SPOC that describes the regulation of Bfa1 and Tem1. Our model suggests that Bfa1 interacts with Tem1 in the cytoplasm as well as at the SPBs to provide efficient Tem1 inhibition.

Compartments: Cytosol (size 1e-13) NCIT:C61554; SPB (size 3e-18) NCIT:C13365

Species
- B [SPB]: symbol SPB_B; initial 8.33e-05
- T [SPB]: symbol SPB_T; initial 0.000166
- Bfa1 [Cytosol]: initial 2.03e-08; UniProt P47113 BFA1
- Bfa1P4 [Cytosol]: initial 0; UniProt P47113 BFA1
- Bfa1P5 [Cytosol]: initial 0; UniProt P47113 BFA1
- Tem1GTP [Cytosol]: initial 4.91e-08; CHEBI:15996; UniProt P38987 TEM1
- Tem1GDP [Cytosol]: initial 7.99e-09; UniProt P38987 TEM1; CHEBI:17552
- B-Bfa1 [SPB]: symbol B_Bfa1; initial 8.33e-05; UniProt P47113 BFA1
- B-Bfa1P4 [SPB]: symbol B_Bfa1P4; initial 0; UniProt P47113 BFA1
- B-Bfa1P5 [SPB]: symbol B_Bfa1P5; initial 0; UniProt P47113 BFA1
- T-Tem1GTP [SPB]: symbol T_Tem1GTP; initial 0; CHEBI:15996; UniProt P38987 TEM1
- T-Tem1GDP [SPB]: symbol T_Tem1GDP; initial 0; CHEBI:17552; UniProt P38987 TEM1
- B-Bfa1-Tem1GTP [SPB]: symbol B_Bfa1_Tem1GTP; initial 0; UniProt P47113 BFA1; CHEBI:15996; UniProt P38987 TEM1
- B-Bfa1P4-Tem1GTP [SPB]: symbol B_Bfa1P4_Tem1GTP; initial 0; UniProt P47113 BFA1; UniProt P38987 TEM1; CHEBI:15996
- B-Bfa1P5-Tem1GTP [SPB]: symbol B_Bfa1P5_Tem1GTP; initial 0; UniProt P38987 TEM1; UniProt P47113 BFA1; CHEBI:15996
- B-Bfa1-Tem1GDP [SPB]: symbol B_Bfa1_Tem1GDP; initial 0; UniProt P47113 BFA1; UniProt P38987 TEM1; CHEBI:17552
- B-Bfa1P4-Tem1GDP [SPB]: symbol B_Bfa1P4_Tem1GDP; initial 0; UniProt P47113 BFA1; UniProt P38987 TEM1; CHEBI:17552
- B-Bfa1P5-Tem1GDP [SPB]: symbol B_Bfa1P5_Tem1GDP; initial 0; CHEBI:17552; UniProt P47113 BFA1; UniProt P38987 TEM1
- Bfa1-Tem1GTP [Cytosol]: symbol Bfa1_Tem1GTP; initial 0; UniProt P47113 BFA1; UniProt P38987 TEM1; CHEBI:15996
- Bfa1P4-Tem1GTP [Cytosol]: symbol Bfa1P4_Tem1GTP; initial 0; CHEBI:15996; UniProt P38987 TEM1; UniProt P47113 BFA1
- Bfa1P5-Tem1GTP [Cytosol]: symbol Bfa1P5_Tem1GTP; initial 0; CHEBI:15996; UniProt P38987 TEM1; UniProt P47113 BFA1
- Bfa1-Tem1GDP [Cytosol]: symbol Bfa1_Tem1GDP; initial 0; UniProt P47113 BFA1; UniProt P38987 TEM1; CHEBI:17552
- Bfa1P4-Tem1GDP [Cytosol]: symbol Bfa1P4_Tem1GDP; initial 0; UniProt P47113 BFA1; UniProt P38987 TEM1; CHEBI:17552
- Bfa1P5-Tem1GDP [Cytosol]: symbol Bfa1P5_Tem1GDP; initial 0; CHEBI:17552; UniProt P47113 BFA1; UniProt P38987 TEM1
- Active Bfa1 at the SPB [SPB]: symbol Active_Bfa1_at_the_SPB; initial 0; fixed; UniProt P47113 BFA1
- Active Bfa1 at the Cytosol [Cytosol]: symbol Active_Bfa1_at_the_Cytosol; initial 0; fixed; UniProt P47113 BFA1
- Active Tem1 at the SPB [SPB]: symbol Active_Tem1_at_the_SPB; initial 0; fixed; UniProt P38987 TEM1
- Active Tem1 in the Cytosol [Cytosol]: symbol Active_Tem1_in_the_Cytosol; initial 2956.87; fixed; UniProt P38987 TEM1
- Inactive Bfa1 at the SPB [SPB]: symbol Inactive_Bfa1_at_the_SPB; initial 150.493; fixed; UniProt P47113 BFA1
- Inactive Bfa1 in the cytosol [Cytosol]: symbol Inactive_Bfa1_in_the_cytosol; initial 1222.49; fixed; UniProt P47113 BFA1
- Inactive Tem1 at the SPB [SPB]: symbol Inactive_Tem1_at_the_SPB; initial 0; fixed; UniProt P38987 TEM1
- Inactive Tem1 in the cytosol [Cytosol]: symbol Inactive_Tem1_in_the_cytosol; initial 481.169; fixed; UniProt P38987 TEM1
- Total Bfa1 at the SPB [SPB]: symbol Total_Bfa1_at_the_SPB; initial 150.493; fixed; UniProt P47113 BFA1
- Total Bfa1 in the Cytosol [Cytosol]: symbol Total_Bfa1_in_the_Cytosol; initial 1222.49; fixed; UniProt P47113 BFA1
- Total Tem1 at the SPB [SPB]: symbol Total_Tem1_at_the_SPB; initial 0; fixed; UniProt P38987 TEM1
- Total Tem1 in the Cytosol [Cytosol]: symbol Total_Tem1_in_the_Cytosol; initial 3438.04; fixed; UniProt P38987 TEM1

Reactions
1. R1: Rev. SPB-association of Bfa1: B [SPB] + Bfa1 [Cytosol] <=> B-Bfa1 [SPB]
   rate = Function_for_R1__Rev__SPB_association_of_Bfa1(B_Bfa1, Bfa1, SPB_B, c3, koffB, konB)
   GO:0005488
2. R2: Rev. SPB-association of Kin4-phosphorylated Bfa1: Bfa1P4 [Cytosol] + B [SPB] <=> B-Bfa1P4 [SPB]
   rate = Function_for_R2__Rev__SPB_association_of_Kin4_phosphorylated_Bfa1(B_Bfa1P4, Bfa1P4, SPB_B, c3, koffB4, konB4)
   GO:0005488
3. R3: Rev. SPB-association of Cdc5-phosphorylated Bfa1: Bfa1P5 [Cytosol] + B [SPB] <=> B-Bfa1P5 [SPB]
   rate = Function_for_R3__Rev__SPB_association_of_Cdc5_phosphorylated_Bfa1(B_Bfa1P5, Bfa1P5, SPB_B, c3, koffB, konB)
   GO:0005488
4. R4: Rev. SPB-association of Bfa1-Tem1GTP complex: Bfa1-Tem1GTP [Cytosol] + B [SPB] <=> B-Bfa1-Tem1GTP [SPB]
   rate = Function_for_R4__Rev__SPB_association_of_Bfa1_Tem1GTP_complex(B_Bfa1_Tem1GTP, Bfa1_Tem1GTP, SPB_B, c3, koffB, konB)
   GO:0005488
5. R5: Rev. SPB-association of Kin4-phosphorylated Bfa1-Tem1GTP complex: Bfa1P4-Tem1GTP [Cytosol] + B [SPB] <=> B-Bfa1P4-Tem1GTP [SPB]
   rate = Function_for_R5__Rev__SPB_association_of_Kin4_phosphorylated_Bfa1_Tem1GTP_complex(B_Bfa1P4_Tem1GTP, Bfa1P4_Tem1GTP, SPB_B, c3, koffB4, konB4)
   GO:0005488
6. R6: Rev. SPB-association of Cdc5-phosphorylated Bfa1-Tem1GTP complex: Bfa1P5-Tem1GTP [Cytosol] + B [SPB] <=> B-Bfa1P5-Tem1GTP [SPB]
   rate = Function_for_R6__Rev__SPB_association_of_Cdc5_phosphorylated_Bfa1_Tem1GTP_complex(B_Bfa1P5_Tem1GTP, Bfa1P5_Tem1GTP, SPB_B, c3, koffB, konB)
   GO:0005488
7. R7: Rev. SPB-association of Bfa1-Tem1GDP complex: Bfa1-Tem1GDP [Cytosol] + B [SPB] <=> B-Bfa1-Tem1GDP [SPB]
   rate = Function_for_R7__Rev__SPB_association_of_Bfa1_Tem1GDP_complex(B_Bfa1_Tem1GDP, Bfa1_Tem1GDP, SPB_B, c3, koffB, konB)
   GO:0005488
8. R8: Rev.  SPB-association of Kin4 phosphorylated Bfa1-Tem1GDP complex: Bfa1P4-Tem1GDP [Cytosol] + B [SPB] <=> B-Bfa1P4-Tem1GDP [SPB]
   rate = Function_for_R8__Rev___SPB_association_of_Kin4_phosphorylated_Bfa1_Tem1GDP_complex(B_Bfa1P4_Tem1GDP, Bfa1P4_Tem1GDP, SPB_B, c3, koffB4, konB4)
   GO:0005488
9. R9: Rev. SPB-association of Cdc5-phosphorylated Bfa1-Tem1GDP complex: Bfa1P5-Tem1GDP [Cytosol] + B [SPB] <=> B-Bfa1P5-Tem1GDP [SPB]
   rate = Function_for_R9__Rev__SPB_association_of_Cdc5_phosphorylated_Bfa1_Tem1GDP_complex(B_Bfa1P5_Tem1GDP, Bfa1P5_Tem1GDP, SPB_B, c3, koffB, konB)
   GO:0005488
10. R10: Rev. association of Tem1GTP with SPB-bound Bfa1: Tem1GTP [Cytosol] + B-Bfa1 [SPB] <=> B-Bfa1-Tem1GTP [SPB]
   rate = Function_for_R10__Rev__association_of_Tem1GTP_with_SPB_bound_Bfa1(B_Bfa1, B_Bfa1_Tem1GTP, Tem1GTP, c3, koffBT, konBT)
   GO:0005515
11. R11: Rev. association of Tem1GTP with SPB-bound Kin4-phosphorylated Bfa1: Tem1GTP [Cytosol] + B-Bfa1P4 [SPB] <=> B-Bfa1P4-Tem1GTP [SPB]
   rate = Function_for_R11__Rev__association_of_Tem1GTP_with_SPB_bound_Kin4_phosphorylated_Bfa1(B_Bfa1P4, B_Bfa1P4_Tem1GTP, Tem1GTP, c3, koffBT, konB4T)
   GO:0005515
12. R12: Rev. association of Tem1GTP with SPB-bound Cdc5-phosphorylated Bfa1: Tem1GTP [Cytosol] + B-Bfa1P5 [SPB] <=> B-Bfa1P5-Tem1GTP [SPB]
   rate = Function_for_R12__Rev__association_of_Tem1GTP_with_SPB_bound_Cdc5_phosphorylated_Bfa1(B_Bfa1P5, B_Bfa1P5_Tem1GTP, Tem1GTP, c3, koffBT, konB5T)
   GO:0005515
13. R13: Rev. association of Tem1GDP with SPB-bound Bfa1: Tem1GDP [Cytosol] + B-Bfa1 [SPB] <=> B-Bfa1-Tem1GDP [SPB]
   rate = Function_for_R13__Rev__association_of_Tem1GDP_with_SPB_bound_Bfa1(B_Bfa1, B_Bfa1_Tem1GDP, Tem1GDP, c3, koffBT, konBT)
   GO:0005515
14. R14: Rev. association of Tem1GDP with SPB-bound Kin4-phosphorylated Bfa1: Tem1GDP [Cytosol] + B-Bfa1P4 [SPB] <=> B-Bfa1P4-Tem1GDP [SPB]
   rate = Function_for_R14__Rev__association_of_Tem1GDP_with_SPB_bound_Kin4_phosphorylated_Bfa1(B_Bfa1P4, B_Bfa1P4_Tem1GDP, Tem1GDP, c3, koffBT, konB4T)
   GO:0005515
15. R15: Rev. association of Tem1GDP with SPB-bound Cdc5-phosphorylated Bfa1: Tem1GDP [Cytosol] + B-Bfa1P5 [SPB] <=> B-Bfa1P5-Tem1GDP [SPB]
   rate = Function_for_R15__Rev__association_of_Tem1GDP_with_SPB_bound_Cdc5_phosphorylated_Bfa1(B_Bfa1P5, B_Bfa1P5_Tem1GDP, Tem1GDP, c3, koffBT, konB5T)
   GO:0005515
16. R16: Rev. association of Tem1GTP with Bfa1: Bfa1 [Cytosol] + Tem1GTP [Cytosol] <=> Bfa1-Tem1GTP [Cytosol]
   rate = c2 * Function_for_R16__Rev__association_of_Tem1GTP_with_Bfa1(Bfa1, Bfa1_Tem1GTP, Tem1GTP, alpha, koffBT, konBT)
   GO:0005515
17. R17: Rev. association of Tem1GTP with Kin4-phosphorylated Bfa1: Bfa1P4 [Cytosol] + Tem1GTP [Cytosol] <=> Bfa1P4-Tem1GTP [Cytosol]
   rate = c2 * Function_for_R17__Rev__association_of_Tem1GTP_with_Kin4_phosphorylated_Bfa1(Bfa1P4, Bfa1P4_Tem1GTP, Tem1GTP, alpha, koffBT, konB4T)
   GO:0005515
18. R18: Rev. association of Tem1GTP with Cdc5-phosphorylated Bfa1: Bfa1P5 [Cytosol] + Tem1GTP [Cytosol] <=> Bfa1P5-Tem1GTP [Cytosol]
   rate = c2 * Function_for_R18__Rev__association_of_Tem1GTP_with_Cdc5_phosphorylated_Bfa1(Bfa1P5, Bfa1P5_Tem1GTP, Tem1GTP, alpha, koffBT, konB5T)
   GO:0005515
19. R19: Rev. association of Tem1GDP with Bfa1: Bfa1 [Cytosol] + Tem1GDP [Cytosol] <=> Bfa1-Tem1GDP [Cytosol]
   rate = c2 * Function_for_R19__Rev__association_of_Tem1GDP_with_Bfa1(Bfa1, Bfa1_Tem1GDP, Tem1GDP, alpha, koffBT, konBT)
   GO:0005515
20. R20: Rev. association of Tem1GDP with Kin4-phosphorylated Bfa1: Bfa1P4 [Cytosol] + Tem1GDP [Cytosol] <=> Bfa1P4-Tem1GDP [Cytosol]
   rate = c2 * Function_for_R20__Rev__association_of_Tem1GDP_with_Kin4_phosphorylated_Bfa1(Bfa1P4, Bfa1P4_Tem1GDP, Tem1GDP, alpha, koffBT, konB4T)
   GO:0005515
21. R21: Rev. association of Tem1GDP with Cdc5-phosphorylated Bfa1: Bfa1P5 [Cytosol] + Tem1GDP [Cytosol] <=> Bfa1P5-Tem1GDP [Cytosol]
   rate = c2 * Function_for_R21__Rev__association_of_Tem1GDP_with_Cdc5_phosphorylated_Bfa1(Bfa1P5, Bfa1P5_Tem1GDP, Tem1GDP, alpha, koffBT, konB5T)
   GO:0005515
22. R22: Rev. SPB-association of Tem1GTP: Tem1GTP [Cytosol] + T [SPB] <=> T-Tem1GTP [SPB]
   rate = Function_for_R22__Rev__SPB_association_of_Tem1GTP(SPB_T, T_Tem1GTP, Tem1GTP, c3, koffT, konT)
   GO:0005488
23. R23: Rev. SPB-association of Tem1GDP: Tem1GDP [Cytosol] + T [SPB] <=> T-Tem1GDP [SPB]
   rate = Function_for_R23__Rev__SPB_association_of_Tem1GDP(SPB_T, T_Tem1GDP, Tem1GDP, c3, koffT, konT)
   GO:0005488
24. R24: Phosphorylation of SPB-bound Bfa1 by Kin4: B-Bfa1 [SPB] => B-Bfa1P4 [SPB]
   rate = c3 * Function_for_R24__Phosphorylation_of_SPB_bound_Bfa1_by_Kin4(B_Bfa1, kfKin4, u)
   GO:0006468
25. R25: Phosphorylation of SPB-bound Bfa1:Tem1GTP by Kin4: B-Bfa1-Tem1GTP [SPB] => B-Bfa1P4-Tem1GTP [SPB]
   rate = c3 * Function_for_R25__Phosphorylation_of_SPB_bound_Bfa1_Tem1GTP_by_Kin4(B_Bfa1_Tem1GTP, kfKin4, u)
   GO:0006468
26. R26: Phosphorylation of SPB-bound Bfa1:Tem1GDP by Kin4: B-Bfa1-Tem1GDP [SPB] => B-Bfa1P4-Tem1GDP [SPB]
   rate = c3 * Function_for_R26__Phosphorylation_of_SPB_bound_Bfa1_Tem1GDP_by_Kin4(B_Bfa1_Tem1GDP, kfKin4, u)
   GO:0006468
27. R27: Phosphorylation of SPB-bound Bfa1 by Cdc5: B-Bfa1 [SPB] => B-Bfa1P5 [SPB]
   rate = c3 * kfCdc5 * B_Bfa1
   GO:0006468
28. R28: Phosphorylation of SPB-bound Bfa1:Tem1GTP by Cdc5: B-Bfa1-Tem1GTP [SPB] => B-Bfa1P5-Tem1GTP [SPB]
   rate = c3 * kfCdc5 * B_Bfa1_Tem1GTP
   GO:0006468
29. R29: Phosphorylation of SPB-bound Bfa1:Tem1GDP by Cdc5: B-Bfa1-Tem1GDP [SPB] => B-Bfa1P5-Tem1GDP [SPB]
   rate = c3 * kfCdc5 * B_Bfa1_Tem1GDP
   GO:0006468
30. R47: GAP-accelerated GTP-hydrolysis: B-Bfa1P4-Tem1GTP [SPB] => B-Bfa1P4-Tem1GDP [SPB]
   rate = c3 * khydB4T * B_Bfa1P4_Tem1GTP
   NCIT:C16702
31. R46: GAP-accelerated GTP-hydrolysis: B-Bfa1-Tem1GTP [SPB] => B-Bfa1-Tem1GDP [SPB]
   rate = c3 * khydBT * B_Bfa1_Tem1GTP
   NCIT:C16702
32. R48: GTP-hydrolysis with intrinisc GTPase activity: B-Bfa1P5-Tem1GTP [SPB] => B-Bfa1P5-Tem1GDP [SPB]
   rate = c3 * khyd * B_Bfa1P5_Tem1GTP
   NCIT:C16702
33. R30: Phosphorylation of Bfa1 by cytosolic Kin4: Bfa1 [Cytosol] => Bfa1P4 [Cytosol]
   rate = c2 * Function_for_R30__Phosphorylation_of_Bfa1_by_cytosolic_Kin4(Bfa1, kfKin4Cyto, u)
   GO:0006468
34. R33: Dephosphorylation of Bfa1 by a yet unidentified phosphatase counteracting Kin4: Bfa1P4 [Cytosol] => Bfa1 [Cytosol]
   rate = c2 * krKin4 * Bfa1P4
   GO:0006470
35. R36: Dephosphorylation of Cdc5-phosphorylated Bfa1 presumably by PP2A: Bfa1P5 [Cytosol] => Bfa1 [Cytosol]
   rate = c2 * Function_for_R36__Dephosphorylation_of_Cdc5_phosphorylated_Bfa1_presumably_by_PP2A(Bfa1P5, krCdc5, u)
   GO:0006470
36. R40: GDP- for GTP nucleotide exchange: Tem1GDP [Cytosol] => Tem1GTP [Cytosol]
   rate = c2 * knex * Tem1GDP
   GO:0005488
37. R39: GTP-hydrolysis with intrinisc GTPase activity: Tem1GTP [Cytosol] => Tem1GDP [Cytosol]
   rate = c2 * khyd * Tem1GTP
   NCIT:C16702
38. R42: GDP- for GTP nucleotide exchange: T-Tem1GDP [SPB] => T-Tem1GTP [SPB]
   rate = c3 * knex * T_Tem1GDP
   GO:0005488
39. R41: GTP-hydrolysis with intrinisc GTPase activity: T-Tem1GTP [SPB] => T-Tem1GDP [SPB]
   rate = c3 * khyd * T_Tem1GTP
   NCIT:C16702
40. R44: GAP-accelerated GTP-hydrolysis: Bfa1P4-Tem1GTP [Cytosol] => Bfa1P4-Tem1GDP [Cytosol]
   rate = c2 * khydB4T * Bfa1P4_Tem1GTP
   NCIT:C16702
41. R43: GAP-accelerated GTP-hydrolysis: Bfa1-Tem1GTP [Cytosol] => Bfa1-Tem1GDP [Cytosol]
   rate = c2 * khydBT * Bfa1_Tem1GTP
   NCIT:C16702
42. R45: GTP-hydrolysis with intrinisc GTPase activity: Bfa1P5-Tem1GTP [Cytosol] => Bfa1P5-Tem1GDP [Cytosol]
   rate = c2 * khyd * Bfa1P5_Tem1GTP
   NCIT:C16702
43. R34: Dephosphorylation of Bfa1 by a yet unidentified phosphatase counteracting Kin4: Bfa1P4-Tem1GTP [Cytosol] => Bfa1-Tem1GTP [Cytosol]
   rate = c2 * krKin4 * Bfa1P4_Tem1GTP
   GO:0006470
44. R37: Dephosphorylation of Cdc5-phosphorylated Bfa1 presumably by PP2A: Bfa1P5-Tem1GTP [Cytosol] => Bfa1-Tem1GTP [Cytosol]
   rate = c2 * Function_for_R37__Dephosphorylation_of_Cdc5_phosphorylated_Bfa1_presumably_by_PP2A(Bfa1P5_Tem1GTP, krCdc5, u)
   GO:0006470
45. R31: Phosphorylation of Bfa1:Tem1GTP by cytosolic Kin4: Bfa1-Tem1GTP [Cytosol] => Bfa1P4-Tem1GTP [Cytosol]
   rate = c2 * Function_for_R31__Phosphorylation_of_Bfa1_Tem1GTP_by_cytosolic_Kin4(Bfa1_Tem1GTP, kfKin4Cyto, u)
   GO:0006468
46. R35: Dephosphorylation of Bfa1 by a yet unidentified phosphatase counteracting Kin4: Bfa1P4-Tem1GDP [Cytosol] => Bfa1-Tem1GDP [Cytosol]
   rate = c2 * krKin4 * Bfa1P4_Tem1GDP
   GO:0006470
47. R38: Dephosphorylation of Cdc5-phosphorylated Bfa1 presumably by PP2A: Bfa1P5-Tem1GDP [Cytosol] => Bfa1-Tem1GDP [Cytosol]
   rate = c2 * Function_for_R38__Dephosphorylation_of_Cdc5_phosphorylated_Bfa1_presumably_by_PP2A(Bfa1P5_Tem1GDP, krCdc5, u)
   GO:0006470
48. R32: Phosphorylation of Bfa1:Tem1GDP by cytosolic Kin4: Bfa1-Tem1GDP [Cytosol] => Bfa1P4-Tem1GDP [Cytosol]
   rate = c2 * Function_for_R32__Phosphorylation_of_Bfa1_Tem1GDP_by_cytosolic_Kin4(Bfa1_Tem1GDP, kfKin4Cyto, u)
   GO:0006468

Rules and equations
- Inactive_Tem1_at_the_SPB = (T_Tem1GDP + B_Bfa1_Tem1GDP + B_Bfa1P4_Tem1GDP + B_Bfa1P5_Tem1GDP) * c3 * avogadro
- Active_Bfa1_at_the_SPB = (q * (B_Bfa1 + B_Bfa1_Tem1GTP + B_Bfa1_Tem1GDP) + B_Bfa1P4 + B_Bfa1P4_Tem1GTP + B_Bfa1P4_Tem1GDP) * c3 * avogadro
- Active_Bfa1_at_the_Cytosol = (q * (Bfa1 + Bfa1_Tem1GTP + Bfa1_Tem1GDP) + Bfa1P4 + Bfa1P4_Tem1GTP + Bfa1P4_Tem1GDP) * c2 * avogadro
- Inactive_Tem1_in_the_cytosol = (Tem1GDP + Bfa1_Tem1GDP + Bfa1P4_Tem1GDP + Bfa1P5_Tem1GDP) * c2 * avogadro
- Active_Tem1_at_the_SPB = (T_Tem1GTP + B_Bfa1_Tem1GTP + B_Bfa1P4_Tem1GTP + B_Bfa1P5_Tem1GTP) * c3 * avogadro
- Total_Tem1_at_the_SPB = Active_Tem1_at_the_SPB + Inactive_Tem1_at_the_SPB
- Active_Tem1_in_the_Cytosol = (Tem1GTP + Bfa1_Tem1GTP + Bfa1P4_Tem1GTP + Bfa1P5_Tem1GTP) * c2 * avogadro
- Total_Tem1_in_the_Cytosol = Active_Tem1_in_the_Cytosol + Inactive_Tem1_in_the_cytosol
- Inactive_Bfa1_at_the_SPB = ((1 - q) * (B_Bfa1 + B_Bfa1_Tem1GTP + B_Bfa1_Tem1GDP) + B_Bfa1P5 + B_Bfa1P5_Tem1GTP + B_Bfa1P5_Tem1GDP) * c3 * avogadro
- Total_Bfa1_at_the_SPB = Active_Bfa1_at_the_SPB + Inactive_Bfa1_at_the_SPB
- Inactive_Bfa1_in_the_cytosol = ((1 - q) * (Bfa1 + Bfa1_Tem1GDP + Bfa1_Tem1GTP) + Bfa1P5 + Bfa1P5_Tem1GTP + Bfa1P5_Tem1GDP) * c2 * avogadro
- Total_Bfa1_in_the_Cytosol = Active_Bfa1_at_the_Cytosol + Inactive_Bfa1_in_the_cytosol

Functions
- Function_for_R2__Rev__SPB_association_of_Kin4_phosphorylated_Bfa1(B_Bfa1P4, Bfa1P4, SPB_B, c3, koffB4, konB4) = c3 * (konB4 * SPB_B * Bfa1P4 - koffB4 * B_Bfa1P4)
- Function_for_R4__Rev__SPB_association_of_Bfa1_Tem1GTP_complex(B_Bfa1_Tem1GTP, Bfa1_Tem1GTP, SPB_B, c3, koffB, konB) = c3 * (konB * SPB_B * Bfa1_Tem1GTP - koffB * B_Bfa1_Tem1GTP)
- Function_for_R8__Rev___SPB_association_of_Kin4_phosphorylated_Bfa1_Tem1GDP_complex(B_Bfa1P4_Tem1GDP, Bfa1P4_Tem1GDP, SPB_B, c3, koffB4, konB4) = c3 * (konB4 * SPB_B * Bfa1P4_Tem1GDP - koffB4 * B_Bfa1P4_Tem1GDP)
- Function_for_R9__Rev__SPB_association_of_Cdc5_phosphorylated_Bfa1_Tem1GDP_complex(B_Bfa1P5_Tem1GDP, Bfa1P5_Tem1GDP, SPB_B, c3, koffB, konB) = c3 * (konB * SPB_B * Bfa1P5_Tem1GDP - koffB * B_Bfa1P5_Tem1GDP)
- Function_for_R3__Rev__SPB_association_of_Cdc5_phosphorylated_Bfa1(B_Bfa1P5, Bfa1P5, SPB_B, c3, koffB, konB) = c3 * (konB * SPB_B * Bfa1P5 - koffB * B_Bfa1P5)
- Function_for_R1__Rev__SPB_association_of_Bfa1(B_Bfa1, Bfa1, SPB_B, c3, koffB, konB) = c3 * (konB * SPB_B * Bfa1 - koffB * B_Bfa1)
- Function_for_R6__Rev__SPB_association_of_Cdc5_phosphorylated_Bfa1_Tem1GTP_complex(B_Bfa1P5_Tem1GTP, Bfa1P5_Tem1GTP, SPB_B, c3, koffB, konB) = c3 * (konB * SPB_B * Bfa1P5_Tem1GTP - koffB * B_Bfa1P5_Tem1GTP)
- Function_for_R7__Rev__SPB_association_of_Bfa1_Tem1GDP_complex(B_Bfa1_Tem1GDP, Bfa1_Tem1GDP, SPB_B, c3, koffB, konB) = c3 * (konB * SPB_B * Bfa1_Tem1GDP - koffB * B_Bfa1_Tem1GDP)
- Function_for_R11__Rev__association_of_Tem1GTP_with_SPB_bound_Kin4_phosphorylated_Bfa1(B_Bfa1P4, B_Bfa1P4_Tem1GTP, Tem1GTP, c3, koffBT, konB4T) = c3 * (konB4T * B_Bfa1P4 * Tem1GTP - koffBT * B_Bfa1P4_Tem1GTP)
- Function_for_R5__Rev__SPB_association_of_Kin4_phosphorylated_Bfa1_Tem1GTP_complex(B_Bfa1P4_Tem1GTP, Bfa1P4_Tem1GTP, SPB_B, c3, koffB4, konB4) = c3 * (konB4 * Bfa1P4_Tem1GTP * SPB_B - koffB4 * B_Bfa1P4_Tem1GTP)
- Function_for_R18__Rev__association_of_Tem1GTP_with_Cdc5_phosphorylated_Bfa1(Bfa1P5, Bfa1P5_Tem1GTP, Tem1GTP, alpha, koffBT, konB5T) = alpha * konB5T * Bfa1P5 * Tem1GTP - koffBT * Bfa1P5_Tem1GTP
- Function_for_R19__Rev__association_of_Tem1GDP_with_Bfa1(Bfa1, Bfa1_Tem1GDP, Tem1GDP, alpha, koffBT, konBT) = alpha * konBT * Bfa1 * Tem1GDP - koffBT * Bfa1_Tem1GDP
- Function_for_R20__Rev__association_of_Tem1GDP_with_Kin4_phosphorylated_Bfa1(Bfa1P4, Bfa1P4_Tem1GDP, Tem1GDP, alpha, koffBT, konB4T) = alpha * konB4T * Bfa1P4 * Tem1GDP - koffBT * Bfa1P4_Tem1GDP
- Function_for_R12__Rev__association_of_Tem1GTP_with_SPB_bound_Cdc5_phosphorylated_Bfa1(B_Bfa1P5, B_Bfa1P5_Tem1GTP, Tem1GTP, c3, koffBT, konB5T) = c3 * (konB5T * B_Bfa1P5 * Tem1GTP - koffBT * B_Bfa1P5_Tem1GTP)
- Function_for_R13__Rev__association_of_Tem1GDP_with_SPB_bound_Bfa1(B_Bfa1, B_Bfa1_Tem1GDP, Tem1GDP, c3, koffBT, konBT) = c3 * (konBT * B_Bfa1 * Tem1GDP - koffBT * B_Bfa1_Tem1GDP)
- Function_for_R14__Rev__association_of_Tem1GDP_with_SPB_bound_Kin4_phosphorylated_Bfa1(B_Bfa1P4, B_Bfa1P4_Tem1GDP, Tem1GDP, c3, koffBT, konB4T) = c3 * (konB4T * B_Bfa1P4 * Tem1GDP - koffBT * B_Bfa1P4_Tem1GDP)
- Function_for_R15__Rev__association_of_Tem1GDP_with_SPB_bound_Cdc5_phosphorylated_Bfa1(B_Bfa1P5, B_Bfa1P5_Tem1GDP, Tem1GDP, c3, koffBT, konB5T) = c3 * (konB5T * B_Bfa1P5 * Tem1GDP - koffBT * B_Bfa1P5_Tem1GDP)
- Function_for_R16__Rev__association_of_Tem1GTP_with_Bfa1(Bfa1, Bfa1_Tem1GTP, Tem1GTP, alpha, koffBT, konBT) = alpha * konBT * Bfa1 * Tem1GTP - koffBT * Bfa1_Tem1GTP
- Function_for_R17__Rev__association_of_Tem1GTP_with_Kin4_phosphorylated_Bfa1(Bfa1P4, Bfa1P4_Tem1GTP, Tem1GTP, alpha, koffBT, konB4T) = alpha * konB4T * Bfa1P4 * Tem1GTP - koffBT * Bfa1P4_Tem1GTP
- Function_for_R21__Rev__association_of_Tem1GDP_with_Cdc5_phosphorylated_Bfa1(Bfa1P5, Bfa1P5_Tem1GDP, Tem1GDP, alpha, koffBT, konB5T) = alpha * konB5T * Bfa1P5 * Tem1GDP - koffBT * Bfa1P5_Tem1GDP
- Function_for_R22__Rev__SPB_association_of_Tem1GTP(SPB_T, T_Tem1GTP, Tem1GTP, c3, koffT, konT) = c3 * (konT * SPB_T * Tem1GTP - koffT * T_Tem1GTP)
- Function_for_R23__Rev__SPB_association_of_Tem1GDP(SPB_T, T_Tem1GDP, Tem1GDP, c3, koffT, konT) = c3 * (konT * SPB_T * Tem1GDP - koffT * T_Tem1GDP)
- Function_for_R10__Rev__association_of_Tem1GTP_with_SPB_bound_Bfa1(B_Bfa1, B_Bfa1_Tem1GTP, Tem1GTP, c3, koffBT, konBT) = c3 * (konBT * B_Bfa1 * Tem1GTP - koffBT * B_Bfa1_Tem1GTP)
- Function_for_R24__Phosphorylation_of_SPB_bound_Bfa1_by_Kin4(B_Bfa1, kfKin4, u) = u * kfKin4 * B_Bfa1
- Function_for_R25__Phosphorylation_of_SPB_bound_Bfa1_Tem1GTP_by_Kin4(B_Bfa1_Tem1GTP, kfKin4, u) = u * kfKin4 * B_Bfa1_Tem1GTP
- Function_for_R26__Phosphorylation_of_SPB_bound_Bfa1_Tem1GDP_by_Kin4(B_Bfa1_Tem1GDP, kfKin4, u) = u * kfKin4 * B_Bfa1_Tem1GDP
- Function_for_R30__Phosphorylation_of_Bfa1_by_cytosolic_Kin4(Bfa1, kfKin4Cyto, u) = u * kfKin4Cyto * Bfa1
- Function_for_R36__Dephosphorylation_of_Cdc5_phosphorylated_Bfa1_presumably_by_PP2A(Bfa1P5, krCdc5, u) = u * krCdc5 * Bfa1P5
- Function_for_R37__Dephosphorylation_of_Cdc5_phosphorylated_Bfa1_presumably_by_PP2A(Bfa1P5_Tem1GTP, krCdc5, u) = u * krCdc5 * Bfa1P5_Tem1GTP
- Function_for_R31__Phosphorylation_of_Bfa1_Tem1GTP_by_cytosolic_Kin4(Bfa1_Tem1GTP, kfKin4Cyto, u) = u * kfKin4Cyto * Bfa1_Tem1GTP
- Function_for_R38__Dephosphorylation_of_Cdc5_phosphorylated_Bfa1_presumably_by_PP2A(Bfa1P5_Tem1GDP, krCdc5, u) = u * krCdc5 * Bfa1P5_Tem1GDP
- Function_for_R32__Phosphorylation_of_Bfa1_Tem1GDP_by_cytosolic_Kin4(Bfa1_Tem1GDP, kfKin4Cyto, u) = u * kfKin4Cyto * Bfa1_Tem1GDP

Parameters
konB = 1.25e+06 l/(mol*s); koffB = 0.0012 1/s; konB4 = 20000 l/(mol*s); koffB4 = 0.0365 1/s; konBT = 3.65e+07 l/(mol*s); konB4T = 3.65e+07 l/(mol*s); konB5T = 7e+06 l/(mol*s); koffBT = 0.183 1/s; konT = 1.9e+06 l/(mol*s); koffT = 0.183 1/s; kfKin4 = 1000 1/s; kfKin4Cyto = 0.09 1/s
krKin4 = 0.0251 1/s; kfCdc5 = 1 1/s; krCdc5 = 0.01 1/s; khyd = 0.00224 1/s; knex = 0.0136 1/s; khydBT = 0.00224 1/s; khydB4T = 2 1/s; u = 1 1; alpha = 1 1; q = 0 1; avogadro = 6.02214e+23

Events
- SPOC deactivation upon correct spindle alignment: when time >= 1800, set u = 0